APOA4: pathway-derived functional interactions
Reactome functional interaction network. Organism: Homo sapiens.

APOA4 is acted on by [activation, same complex, shared input] APOC2.
APOA4 is acted on by [activation] APOA5, MTTP, P4HB, SAR1B.
APOA4 is acted on by [catalysis] GPIHBP1, LDLR, LPL, LRP1, LRP2, LRP8.
APOA4 is acted on by [expression control] HNF4A.
APOA4 is functionally linked, without direction, to [same complex, shared input] AGRN, APOA1, APOA2, APOB, APOE, GPC1, GPC2, GPC3, GPC4, GPC5, GPC6, HSPG2, SDC1, SDC2, SDC3, SDC4.
APOA4 is inhibited by (-) [inhibition, same complex, shared input] APOC3.